CHAD (chondroadherin)
Signalling relations curated in SPIKE. Organism: Homo sapiens.

- Interacts with: COL2A1 (IP) [PMID 16189514]